Nucleotide Salvage Pathway in Streptomyces coelicolor A3(2)
Subsystem of Sco-GEM, a genome-scale metabolic model of Streptomyces coelicolor A3(2). It holds 80 reactions and 50 genes.
The model file names no subsystems; reactions are grouped by the subsystem or pathway that their identifiers have in BiGG, VMH, KEGG or MetaCyc, so a group may be only a fragment of its pathway.

1. Adenosine deaminase (ADA), EC 3.5.4.4
   Adenosine + H2O + H+ → Inosine + Ammonium  (cytoplasm)
   Genes: SCC77.13c or SCO4644 or 2SCK8.27 or SC6A9.05 or SCO7268

2. Inosine hydrolase (INSH), EC 3.2.2.8
   H2O + Inosine → Hypoxanthine + D-Ribose  (cytoplasm)
   Genes: SCH63.26

3. hypoxanthine dehydrogenase (HXAND), EC 1.17.1.4
   H2O + Hypoxanthine + NAD+ ⇌ H+ + NADH + Xanthine  (cytoplasm)
   Genes: (2SCK31.31 and 2SCK31.32) or (SCF15.10 and SCF15.11 and SCO0691) or (2SCG38.25c and 2SCG38.26c and 2SCG38.27c)

4. purine-nucleoside phosphorylase (Xanthosine) (PUNP7), EC 2.4.2.1
   Phosphate + Xanthosine ⇌ alpha-D-Ribose 1-phosphate + Xanthine  (cytoplasm)
   Genes: SCK13.09c

5. purine-nucleoside phosphorylase (Adenosine) (PUNP1), EC 2.4.2.1
   Adenosine + Phosphate ⇌ Adenine + alpha-D-Ribose 1-phosphate  (cytoplasm)
   Genes: SCK13.09c

6. adenine phosphoribosyltransferase (ADPT), EC 2.4.2.7
   Adenine + 5-Phospho-alpha-D-ribose 1-diphosphate → AMP + Diphosphate  (cytoplasm)
   Genes: SCO1514

7. purine-nucleoside phosphorylase (Deoxyadenosine) (PUNP2), EC 2.4.2.1
   Deoxyadenosine + Phosphate ⇌ 2-Deoxy-D-ribose 1-phosphate + Adenine  (cytoplasm)
   Genes: SCK13.09c

8. deoxyuridine phosphorylase (DURIPP), EC 2.4.2.1, 2.4.2.4
   Deoxyuridine + Phosphate ⇌ 2-Deoxy-D-ribose 1-phosphate + Uracil  (cytoplasm)
   Genes: SCK13.09c or deoA

9. purine-nucleoside phosphorylase (Deoxyguanosine) (PUNP4), EC 2.4.2.1, 2.4.2.4
   Deoxyguanosine + Phosphate ⇌ 2-Deoxy-D-ribose 1-phosphate + Guanine  (cytoplasm)
   Genes: SCK13.09c or deoA

10. purine-nucleoside phosphorylase (Deoxyinosine) (PUNP6), EC 2.4.2.1, 2.4.2.4
   Deoxyinosine + Phosphate ⇌ 2-Deoxy-D-ribose 1-phosphate + Hypoxanthine  (cytoplasm)
   Genes: SCK13.09c or deoA

11. thymidine phosphorylase (TMDPP), EC 2.4.2.4
   Phosphate + Thymidine ⇌ 2-Deoxy-D-ribose 1-phosphate + Thymine  (cytoplasm)
   Genes: deoA

12. hypoxanthine phosphoribosyltransferase (Hypoxanthine) (HXPRT), EC 2.4.2.8
   Hypoxanthine + 5-Phospho-alpha-D-ribose 1-diphosphate ⇌ IMP + Diphosphate  (cytoplasm)
   Genes: SCO3405

13. Nucleoside triphosphate pyrophosphorylase (itp) (NTPP9), EC 3.6.1.66
   H2O + ITP ⇌ H+ + IMP + Diphosphate  (cytoplasm)
   Genes: SCE19A.02c or SCE41.09c

14. purine-nucleoside phosphorylase (Inosine) (PUNP5), EC 2.4.2.1
   Inosine + Phosphate ⇌ Hypoxanthine + alpha-D-Ribose 1-phosphate  (cytoplasm)
   Genes: SCK13.09c

15. purine-nucleoside phosphorylase (Guanosine) (PUNP3), EC 2.4.2.1
   Guanosine + Phosphate ⇌ Guanine + alpha-D-Ribose 1-phosphate  (cytoplasm)
   Genes: SCK13.09c

16. guanine phosphoribosyltransferase (GUAPRT), EC 2.4.2.7, 2.4.2.8
   Guanine + 5-Phospho-alpha-D-ribose 1-diphosphate ⇌ GMP + Diphosphate  (cytoplasm)
   Genes: SCO1514 or SCO3405

17. Uridine phosphorylase (PYNP2r), EC 2.4.2.3
   Phosphate + Uridine ⇌ alpha-D-Ribose 1-phosphate + Uracil  (cytoplasm)

18. uracil phosphoribosyltransferase (UPPRT), EC 2.4.2.9
   5-Phospho-alpha-D-ribose 1-diphosphate + Uracil → Diphosphate + UMP  (cytoplasm)
   Genes: SCO1488 or upp

19. UMP kinase (UMPK), EC 2.7.4.22
   ATP + UMP → ADP + UDP  (cytoplasm)
   Genes: pyrH

20. xanthine dehydrogenase (XAND), EC 1.17.1.4
   H2O + NAD+ + Xanthine ⇌ H+ + NADH + Urate  (cytoplasm)
   Genes: (2SCK31.31 and 2SCK31.32) or (SCF15.11 and SCO0691) or (2SCG38.25c and 2SCG38.26c)

21. Xanthine-guanine phosphoribosyltransferase (XPPT), EC 2.4.2.8
   5-Phospho-alpha-D-ribose 1-diphosphate + Xanthine ⇌ Diphosphate + Xanthosine 5'-phosphate  (cytoplasm)
   Genes: SCO3405

22. adenylate kinase (ADK1), EC 2.7.4.3
   AMP + ATP → 2 ADP  (cytoplasm)
   Genes: adk

23. adentylate kinase (GTP, irreversible) (ADK3), EC 2.7.4.10, 2.7.4.4
   AMP + GTP → ADP + GDP  (cytoplasm)
   Genes: adk

24. adenylate cyclase (ADNCYC), EC 4.6.1.1
   ATP → cAMP + Diphosphate  (cytoplasm)
   Genes: SCO4928

25. 3',5'-cyclic-nucleotide phosphodiesterase (PDE1), EC 3.1.4.53
   cAMP + H2O → AMP + H+  (cytoplasm)
   Genes: SC9B1.22c

26. adenosine kinase (ADNK1), EC 2.7.1.20
   Adenosine + ATP → ADP + AMP + H+  (cytoplasm)
   Genes: SC6G10.31c

27. ADPribose diphosphatase (ADPRDP), EC 3.6.1.13
   ADPribose + H2O → AMP + 2 H+ + alpha-D-Ribose 5-phosphate  (cytoplasm)
   Genes: SCI51.15c

28. ATP amine hydrolysis (spontaneous) (ATPHs), EC 3.5.4.18
   ATP + H2O + H+ → ITP + Ammonium  (cytoplasm)
   Genes: none (spontaneous)

29. adentylate kinase (ITP, irreversible) (ADK4)
   AMP + ITP → ADP + IDP  (cytoplasm)
   Genes: adk

30. nucleoside-triphosphatase (ITP) (NTP10), EC 3.6.1.5
   H2O + ITP → H+ + IDP + Phosphate  (cytoplasm)
   Genes: SC1A9.13

31. cyanase (CBMD), EC 3.5.1.110, 4.2.1.104
   carbamate + 2 H+ → CO2 + Ammonium  (cytoplasm)

32. Cytosine deaminase (CSND), EC 3.5.4.1
   Cytosine + H2O + H+ → Ammonium + Uracil  (cytoplasm)
   Genes: SCD82.05c

33. cytidine deaminase (CYTD), EC 3.5.4.5
   Cytidine + H2O + H+ → Ammonium + Uridine  (cytoplasm)
   Genes: 2SCK8.15 or SC5H4.04c

34. uridine kinase (URIK1), EC 2.7.1.48
   ATP + Uridine → ADP + H+ + UMP  (cytoplasm)
   Genes: SCO4909

35. ADDED (URIK2), EC 2.7.1.48
   GTP + Uridine → GDP + H+ + UMP  (cytoplasm)
   Genes: SCO4909

36. cytidine kinase (CYTDK1), EC 2.7.1.213
   ATP + Cytidine → ADP + CMP + H+  (cytoplasm)
   Genes: SCO4909

37. cytidine kinase (CYTDK2), EC 2.7.1.213
   Cytidine + GTP ⇌ CMP + GDP + H+  (cytoplasm)
   Genes: SCO4909

38. cytidylate kinase (CMP) (CYTK1), EC 2.7.4.25
   ATP + CMP → ADP + CDP  (cytoplasm)
   Genes: cmk

39. nucleoside-diphosphate kinase (ATP:CDP) (NDPK3), EC 2.7.4.6
   ATP + CDP ⇌ ADP + CTP  (cytoplasm)
   Genes: ndk

40. nucleoside-triphosphatase (CTP) (NTP5), EC 4.2.1.130
   CTP + H2O → CDP + H+ + Phosphate  (cytoplasm)
   Genes: SC1A9.13

41. ribonucleoside-diphosphate reductase (CDP) (RNDR3), EC 1.17.4.1
   CDP + Reduced thioredoxin → dCDP + H2O + Oxidized thioredoxin  (cytoplasm)
   Genes: ((SCO5225 and SCO5226) or nrdJ) and (SCO0885 or SCO3889 or SCO5419 or SCO5438)

42. nucleoside-diphosphate kinase (ATP:dCDP) (NDPK7), EC 2.7.4.6
   ATP + dCDP ⇌ ADP + dCTP  (cytoplasm)
   Genes: ndk

43. dCTP deaminase (DCTPD), EC 3.5.4.13
   dCTP + H2O + H+ → dUTP + Ammonium  (cytoplasm)
   Genes: dcd

44. dUTP diphosphatase (DUTPDP), EC 3.6.1.23
   dUTP + H2O → dUMP + H+ + Diphosphate  (cytoplasm)
   Genes: dut

45. nucleoside-diphosphate kinase (ATP:dUDP) (NDPK6), EC 2.7.4.6
   ATP + dUDP ⇌ ADP + dUTP  (cytoplasm)
   Genes: ndk

46. Nucleoside triphosphate pyrophosphorylase (dctp) (NTPP3), EC 3.6.1.65
   dCTP + H2O → dCMP + H+ + Diphosphate  (cytoplasm)
   Genes: SCE41.09c

47. cytidylate kinase (dCMP) (CYTK2), EC 2.7.4.25
   ATP + dCMP → ADP + dCDP  (cytoplasm)
   Genes: cmk

48. Nucleoside triphosphate pyrophosphorylase (ctp) (NTPP4), EC 3.6.1.8
   CTP + H2O → CMP + H+ + Diphosphate  (cytoplasm)
   Genes: SCE41.09c

49. Deoxyadenosine deaminase (DADA), EC 3.5.4.4
   Deoxyadenosine + H2O + H+ → Deoxyinosine + Ammonium  (cytoplasm)
   Genes: SCC77.13c or SCO4644 or 2SCK8.27 or SC6A9.05 or SCO7268

50. deoxycytidine deaminase (DCYTD), EC 3.5.4.5
   Deoxycytidine + H2O + H+ → Deoxyuridine + Ammonium  (cytoplasm)
   Genes: 2SCK8.15 or SC5H4.04c

51. deoxyuridine kinase (ATP:Deoxyuridine) (DURIK1), EC 2.7.1.21
   ATP + Deoxyuridine → ADP + dUMP + H+  (cytoplasm)
   Genes: SC9B10.12

52. GTP amine hydrolysis (spontaneous) (GTPHs)
   GTP + H2O + H+ → Ammonium + XTP  (cytoplasm)
   Genes: none (spontaneous)

53. Nucleoside triphosphate pyrophosphorylase (xtp) (NTPP11), EC 3.6.1.66
   H2O + XTP → H+ + Diphosphate + Xanthosine 5'-phosphate  (cytoplasm)
   Genes: SCE19A.02c or SCE41.09c

54. guanylate cyclase (GUACYC), EC 4.6.1.1
   GTP → 3',5'-Cyclic GMP + Diphosphate  (cytoplasm)
   Genes: SCO4928

55. 3',5'-cyclic-nucleotide phosphodiesterase (PDE4), EC 3.1.4.35
   3',5'-Cyclic GMP + H2O → GMP + H+  (cytoplasm)
   Genes: SC9B1.22c

56. nucleoside-diphosphate kinase (ATP:GDP) (NDPK1), EC 2.7.4.6
   ATP + GDP ⇌ ADP + GTP  (cytoplasm)
   Genes: ndk

57. nucleoside-diphosphate kinase (ATP:UDP) (NDPK2), EC 2.7.4.6
   ATP + UDP ⇌ ADP + UTP  (cytoplasm)
   Genes: ndk

58. Nucleoside triphosphate pyrophosphorylase (utp) (NTPP8), EC 6.3.5.2
   H2O + UTP → H+ + Diphosphate + UMP  (cytoplasm)
   Genes: SCE41.09c

59. nicotinate-nucleotide adenylyltransferase (NNATr), EC 2.7.7.18
   ATP + H+ + Nicotinate D-ribonucleotide → Deamino-NAD+ + Diphosphate  (cytoplasm)
   Genes: nadD

60. nucleoside-triphosphatase (GTP) (NTP3), EC 3.6.5.4
   GTP + H2O → GDP + H+ + Phosphate  (cytoplasm)
   Genes: SCO5586

61. Nucleoside triphosphate pyrophosphorylase (gtp) (NTPP2), EC 3.6.1.8
   GTP + H2O → GMP + H+ + Diphosphate  (cytoplasm)
   Genes: SCE41.09c

62. Nucleoside triphosphate pyrophosphorylase (atp) (NTPP6), EC 3.6.1.8
   ATP + H2O → AMP + H+ + Diphosphate  (cytoplasm)
   Genes: SCE41.09c

63. Nucleoside triphosphate tripolyhydrolase (NTPTP2), EC 3.1.5.1
   GTP + H2O → Guanosine + Inorganic triphosphate  (cytoplasm)
   Genes: SC7A8.09c

64. ribonucleoside-diphosphate reductase (ADP) (RNDR1), EC 1.17.4.1
   ADP + Reduced thioredoxin → dADP + H2O + Oxidized thioredoxin  (cytoplasm)
   Genes: ((SCO5225 and SCO5226) or nrdJ) and (SCO0885 or SCO3889 or SCO5419 or SCO5438)

65. deoxyadenylate kinase (DADK), EC 2.7.4.3
   ATP + dAMP ⇌ ADP + dADP  (cytoplasm)
   Genes: adk

66. nucleoside-diphosphate kinase (ATP:dADP) (NDPK8), EC 2.7.4.6
   ATP + dADP ⇌ ADP + dATP  (cytoplasm)
   Genes: ndk

67. dATP amine hydrolysis (spontaneous) (DATPHs)
   dATP + H2O + H+ → dITP + Ammonium  (cytoplasm)
   Genes: none (spontaneous)

68. Nucleoside triphosphate pyrophosphorylase (ditp) (NTPP10), EC 3.6.1.66
   dITP + H2O → dIMP + H+ + Diphosphate  (cytoplasm)
   Genes: SCE19A.02c or SCE41.09c

69. Nucleoside triphosphate pyrophosphorylase (datp) (NTPP5), EC 3.6.1.19
   dATP + H2O → dAMP + H+ + Diphosphate  (cytoplasm)
   Genes: SCE41.09c

70. ribonucleoside-diphosphate reductase (GDP) (RNDR2), EC 1.17.4.1
   GDP + Reduced thioredoxin → dGDP + H2O + Oxidized thioredoxin  (cytoplasm)
   Genes: ((SCO5225 and SCO5226) or nrdJ) and (SCO0885 or SCO3889 or SCO5419 or SCO5438)

71. deoxyguanylate kinase (dGMP:ATP) (DGK1), EC 2.7.4.8
   ATP + dGMP ⇌ ADP + dGDP  (cytoplasm)
   Genes: gmk

72. nucleoside-diphosphate kinase (ATP:dGDP) (NDPK5), EC 2.7.4.6
   ATP + dGDP ⇌ ADP + dGTP  (cytoplasm)
   Genes: ndk

73. Nucleoside triphosphate pyrophosphorylase (dgtp) (NTPP1), EC 6.1.1.14
   dGTP + H2O → dGMP + H+ + Diphosphate  (cytoplasm)
   Genes: SCE41.09c

74. Nucleoside triphosphate tripolyhydrolase (NTPTP1), EC 3.1.5.1
   dGTP + H2O → Deoxyguanosine + Inorganic triphosphate  (cytoplasm)
   Genes: SC7A8.09c

75. ribonucleoside-diphosphate reductase (UDP) (RNDR4), EC 1.17.4.1
   Reduced thioredoxin + UDP → dUDP + H2O + Oxidized thioredoxin  (cytoplasm)
   Genes: ((SCO5225 and SCO5226) or nrdJ) and (SCO0885 or SCO3889 or SCO5419 or SCO5438)

76. thymidine kinase (ATP:thymidine) (TMDK1), EC 2.7.1.21
   ATP + Thymidine → ADP + dTMP + H+  (cytoplasm)
   Genes: SC9B10.12

77. dTMP kinase (DTMPK), EC 2.7.4.9
   ATP + dTMP ⇌ ADP + dTDP  (cytoplasm)
   Genes: SCO3542

78. nucleoside-diphosphate kinase (ATP:dTDP) (NDPK4), EC 2.7.4.6
   ATP + dTDP ⇌ ADP + dTTP  (cytoplasm)
   Genes: ndk

79. Nucleoside triphosphate pyrophosphorylase (dttp) (NTPP7), EC 3.6.1.19
   dTTP + H2O → dTMP + H+ + Diphosphate  (cytoplasm)
   Genes: SCE41.09c

80. Xanthosine hydrolase (XTSNH), EC 3.2.2.1
   H2O + Xanthosine → D-Ribose + Xanthine  (cytoplasm)
   Genes: SCH63.26